Protoporphyrin-IX biosynthesis in Nostoc sp. (strain PCC 7120 / SAG 25.82 / UTEX 2576)

Class: Porphyrin-containing compound metabolism

Sub-pathway: 5-aminolevulinate from L-glutamyl-tRNA(Glu)
Step 1 of 2: Glutamyl-tRNA reductase, gene hemA (alr1042), UniProt O08393, EC 1.2.1.70
  (S)-4-amino-5-oxopentanoate + tRNA(Glu) + NADP(+) = L-glutamyl-tRNA(Glu) + NADPH + H(+) [RHEA:12344]
  Function: Catalyzes the NADPH-dependent reduction of glutamyl-tRNA(Glu) to glutamate 1-semialdehyde (GSA).
  Evidence for the pathway: by sequence model
Step 2 of 2: Glutamate-1-semialdehyde 2,1-aminomutase, gene hemL (alr3265), UniProt Q8YS26, EC 5.4.3.8
  (S)-4-amino-5-oxopentanoate = 5-aminolevulinate [RHEA:14265]
  Cofactors: pyridoxal 5'-phosphate
  Location: Cytoplasm
  Evidence for the pathway: by sequence model

Sub-pathway: coproporphyrinogen-III from 5-aminolevulinate
Step 2 of 4: Porphobilinogen deaminase, gene hemC (alr1878), UniProt Q8YVU6, EC 2.5.1.61
  4 porphobilinogen + H2O = hydroxymethylbilane + 4 NH4(+) [RHEA:13185]
  Cofactors: dipyrromethane
Step 4 of 4: Uroporphyrinogen decarboxylase, gene hemE (all3909), UniProt Q8YQC4, EC 4.1.1.37
  uroporphyrinogen III + 4 H(+) = coproporphyrinogen III + 4 CO2 [RHEA:19865]
  Location: Cytoplasm
  Function: Catalyzes the decarboxylation of four acetate groups of uroporphyrinogen-III to yield coproporphyrinogen-III.
  Evidence for the pathway: by sequence model

Sub-pathway: protoporphyrinogen-IX from coproporphyrinogen-III (O2 route)
Step 1 of 1: Coproporphyrinogen-III oxidase, aerobic 1, gene hemF1 (all0650), UniProt Q8YZ37, EC 1.3.3.3
  coproporphyrinogen III + O2 + 2 H(+) = protoporphyrinogen IX + 2 CO2 + 2 H2O [RHEA:18257]
  Location: Cytoplasm
  Evidence for the pathway: by sequence model
Step 1 of 1: Coproporphyrinogen-III oxidase, aerobic 2, gene hemF2 (all1357), UniProt Q8YX58, EC 1.3.3.3
  coproporphyrinogen III + O2 + 2 H(+) = protoporphyrinogen IX + 2 CO2 + 2 H2O [RHEA:18257]
  Location: Cytoplasm
  Evidence for the pathway: by sequence model
